# Unknown, leaf

Organism: Fragaria vesca
Source: GreenCells
Tissue: leaf

Markers from single-cell data (mRNA) (1445):
- LOC101305322
- LOC101305024
- LOC105351685
- LOC101306716
- LOC101306423 (defensin Ec-AMP-D2-like)
- LOC101301770
- LOC101295972
- LOC101298060
- LOC101297875 (annexin D1-like)
- LOC101302955 (auxin-responsive protein IAA26-like)
- LOC101313911
- LOC101312485
- LOC101313324
- LOC101297529
- LOC101293325
- LOC101308514
- LOC105350680
- LOC101292658
- LOC101293535
- LOC101300022
- LOC101297013
- LOC101305406
- LOC101301946
- LOC101309714
- LOC101315229
- LOC101300868
- LOC101299104
- LOC101306857
- LOC101295967
- LOC101302467
- LOC101312593
- LOC105353185 (uncharacterized LOC105353185)
- LOC101298827
- LOC101312422
- LOC101302340
- LOC101292774
- LOC101300360
- LOC101313582
- LOC101291761
- LOC101302179
- LOC101296375
- LOC101302433
- LOC101295629
- LOC101305961
- LOC101291026
- LOC101295522 (non-specific lipid-transfer protein 2)
- LOC101300909
- LOC105353091
- LOC101297794
- LOC101306112 (peroxidase 47)
- LOC105352151
- LOC101314940
- LOC105350483
- LOC101302939
- LOC101295387
- LOC101295486 (isoflavone reductase-like protein)
- LOC101303769
- LOC101295041
- LOC101291134
- LOC101293842
- LOC101299803
- LOC101314337
- LOC101306936 (metallothionein-like protein type 2 MET1)
- LOC101298911
- LOC101292138 (alpha carbonic anhydrase 1, chloroplastic)
- LOC101295462
- LOC101295687
- LOC101311180
- LOC101312352
- LOC101310542
- LOC101313250
- LOC101303313
- LOC105351301
- LOC105351268
- LOC101304395
- LOC101295907
- LOC101305527
- LOC101292194
- LOC101312863
- LOC101302559
- LOC101311343
- LOC101306726
- LOC101303648 (glutathione S-transferase DHAR2-like)
- LOC101313999
- LOC101304165
- LOC101302465
- LOC101295689 (glycine-rich protein 2)
- LOC101315298
- LOC101300248
- LOC101311775
- LOC101313430 (uncharacterized LOC101313430)
- LOC101306047
- LOC101303411
- LOC101293563
- LOC101299235
- LOC101299295
- LOC101295257
- LOC101305177
- LOC101293593
- LOC101294384
- LOC101312998
- LOC101309610
- LOC101309108
- LOC101302060
- LOC101305697
- LOC101314522
- LOC101304630
- LOC101291904
- LOC101306167
- LOC101307108
- LOC101291066
- LOC101312223
- LOC101296832
- LOC101301740 (uncharacterized LOC101301740)
- LOC101313051
- LOC101292524
- LOC105351566
- LOC101308567
- LOC101301680
- LOC101303144
- LOC101311753
- LOC101307045
- LOC101303240
- LOC101313178
- LOC101309951
- LOC101306479
- LOC101292899 (UDP-glucose 6-dehydrogenase 5)
- LOC101309300
- LOC101306489
- LOC101300704 (glucose-6-phosphate/phosphate translocator 1, chloroplastic-like)
- LOC101294636
- LOC101298438
- LOC101298985 (uncharacterized LOC101298985)
- LOC101305229
- LOC101300614
- LOC101292546
- LOC101297588
- LOC101300535
- LOC101306277
- LOC101308566
- LOC101308594
- LOC101303100
- LOC101312196 (glycine-rich protein A3-like)
- LOC101313424
- LOC101314680
- LOC101315293
- LOC101298164
- LOC101293487
- LOC101295764 (60S ribosomal protein L38-like)
- LOC101313054
- LOC101311905
- LOC101303853
- LOC101299344
- LOC101307828
- LOC101300846
- LOC101312746
- LOC101313838
- LOC101312881
- LOC101298649
- LOC101298631 (ADP-ribosylation factor 1)
- LOC101294394
- LOC101301402
- LOC101312704
- LOC101306858
- LOC101312627
- LOC101313723
- LOC101306775
- LOC101294632
- LOC101312116 (ubiquitin-conjugating enzyme E2 variant 1D-like)
- LOC101308320
- LOC101309724
- LOC101294513
- LOC101305570
- LOC101307485
- LOC101302667
- LOC101291527
- LOC101302504
- LOC101313331
- LOC101293521
- LOC101293969
- LOC101314865
- LOC101305326
- LOC101301154
- LOC101291626
- LOC101306607
- LOC101294082
- LOC101310078
- LOC101314578
- LOC101301826
- LOC101291817
- LOC101298250
- LOC101300292
- LOC101307703
- LOC105349835 (zinc finger CCCH domain-containing protein 20)
- LOC101305146
- LOC101292534
- LOC101297344
- LOC101297618
- LOC101296340
- LOC101297274
- LOC101298398
- LOC101291963
- LOC101312265
- LOC101297746
- LOC101294811
- LOC101312185
- LOC101301095
- LOC101298253 (uncharacterized LOC101298253)
- LOC101311471
- LOC101305465
- LOC101308171
- LOC101294758
- LOC101290720
- LOC101313872
- LOC101309516
- LOC101293768
- LOC101309565
- LOC101310813
- LOC101303786
- LOC101295639
- LOC101303508
- LOC101299003 (phospho-2-dehydro-3-deoxyheptonate aldolase 2, chloroplastic-like)
- LOC101310143
- LOC101307472
- LOC101315259
- LOC101293816
- LOC101295269
- LOC101299014
- LOC101303114
- LOC101305293
- LOC101295374
- LOC101292553
- LOC101314664
- LOC101302476
- LOC101307719
- LOC101308807
- LOC101308563
- LOC101295413
- LOC101302339
- LOC101312471
- LOC101306422
- LOC101301197
- LOC101301807
- LOC101307591
- LOC101295968
- LOC101311269
- LOC101299190
- LOC101291206
- LOC101310898 (HVA22-like protein a)
- LOC101311797
- LOC101313512
- LOC101307835
- LOC101297225
- SOC1 (MADS-box protein SOC1-like)
- LOC101301042
- LOC101305404
- LOC101301284
- LOC101309836
- LOC101305655
- LOC101314087
- LOC101305211
- LOC101313290
- LOC101296355
- LOC101292912 (uncharacterized LOC101292912)
- LOC101308988
- LOC101311491
- LOC101293614
- LOC101298535
- LOC101300222
- LOC101293342
- LOC101304384 (probable small nuclear ribonucleoprotein Sm D2)
- LOC101315192
- LOC101302265
- LOC101315198
- SK
- LOC101308106
- LOC101292182
- LOC101297252
- LOC101291767
- LOC101303061
- LOC101292976
- LOC101308604
- LOC101309931
- LOC101292310
- LOC101314174 (gamma carbonic anhydrase-like 2, mitochondrial)
- LOC101311377
- LOC101302782
- LOC101303482
- LOC101312744
- LOC101298855
- LOC101311399 (aquaporin PIP2-1-like)
- LOC101311222 (triosephosphate isomerase, cytosolic)
- LOC101301428
- LOC101301742
- LOC101307535
- LOC101306735
- LOC101301782
- LOC101305640
- LOC101299844
- LOC101303593
- LOC101303857
- LOC105349300
- LOC101300513
- LOC101314006
- LOC101299215
- LOC101292617
- LOC101308236
- LOC101309635
- LOC101313081
- LOC101314090 (probable small nuclear ribonucleoprotein F)
- LOC101315212
- LOC101303806 (transcription factor MYB1R1)
- LOC101301848
- LOC101312096
- LOC101310606
- LOC101310869
- LOC101293091
- LOC101309980
- LOC101312920
- LOC101297368
- LOC101298141
- LOC101305015
- LOC101305443
- LOC101297146
- LOC101294778
- LOC101304298
- LOC101306022
- LOC101306372
- LOC101304731
- LOC101304844
- LOC101298459
- LOC101306018
- LOC101303398
- LOC101311839
- LOC101300540
- LOC101310479
- LOC101300423 (histone deacetylase HDT1-like)
- LOC101312225
- LOC101293758 (14-3-3-like protein B)
- LOC101309771
- LOC101299973
- LOC101314376 (14-3-3-like protein B)
- LOC101300093
- LOC101302558
- LOC101309789
- LOC101299082
- LOC101297094
- LOC101295453
- LOC101294518
- LOC101304185
- LOC101310663
- LOC101295601
- LOC101302070
- LOC101293978
- LOC101291263 (adenosine kinase 2)
- LOC101309749
- LOC101312635 (beta-glucosidase 44-like)
- LOC101298001
- LOC101309790
- LOC101291655
- LOC101303529
- LOC101306460
- LOC101295497
- LOC101310216
- LOC101313977
- LOC101297080
- LOC101305256
- LOC101306518 (ubiquitin-40S ribosomal protein S27a)
- LOC101311388
- LOC101294056
- LOC101301343
- LOC101294002
- LOC101310435 (villin-3-like)
- LOC101296418
- LOC101305876
- LOC101305149
- LOC101301809 (nucleosome assembly protein 1;2)
- LOC101304186
- LOC101312671 (ras-related protein Rab11D)
- LOC101305667
- LOC101296229
- LOC101301011
- LOC101295334
- LOC101301602
- LOC101302371
- LOC101297087
- LOC101301538
- LOC101303386
- LOC101296776 (NADH dehydrogenase [ubiquinone] 1 beta subcomplex subunit 10-B)
- LOC101309607
- LOC101303935
- LOC101307268
- LOC101305642
- LOC105350786
- LOC101311056 (AP-1 complex subunit sigma-1)
- LOC101306469
- LOC101310562
- LOC101300565
- LOC101310256
- LOC101303933
- LOC101291689
- LOC101306429 (tubulin alpha chain-like)
- LOC101291365
- LOC101315038
- LOC101305861 (17.9 kDa class II heat shock protein-like)
- LOC101308652
- LOC101305473
- LOC101313818
- LOC101297902
- LOC101312817
- LOC101297189
- LOC101308688
- LOC101297441 (patellin-3)
- LOC101303798 (pyruvate kinase, cytosolic isozyme)
- LOC101293827
- LOC101311163
- LOC101308060
- LOC101314937
- LOC101290690
- LOC101311669
- LOC101307513 (40S ribosomal protein S5)
- LOC101313202
- LOC101305767 (auxin-responsive protein IAA16)
- LOC101295365
- LOC101296160
- LOC101307450
- LOC101298423
- LOC101299467
- LOC101304014
- LOC101307005
- LOC101307042
- LOC101292561
- LOC101294840
- LOC101303809
- LOC101301331
- LOC101315266
- LOC101304575
- LOC101291455
- LOC101310585
- LOC101304253
- LOC101308929
- LOC101294276
- LOC101302876
- LOC101303270
- LOC101313665
- LOC101314362 (uncharacterized LOC101314362)
- LOC101301681
- LOC101297085
- LOC101303581
- LOC101314511
- LOC101299925
- LOC101300865
- LOC101306752
- LOC101315394
- LOC101299701
- LOC101307304 (amino acid permease 6-like)
- LOC101297841
- LOC101302154
- LOC101298673
- LOC101311425 (proline iminopeptidase)
- LOC101307561
- LOC101303239
- LOC101296226
- LOC101311551
- LOC101310738
- LOC101297561
- LOC101291467
- LOC101304504
- LOC101315359
- LOC101310970
- LOC101314617
- LOC101314407
- LOC101293150
- LOC101312719
- LOC101314922
- LOC101312986
- LOC101313020
- LOC101291322
- LOC101315012
- LOC101293270
- LOC101293204 (uncharacterized LOC101293204)
- LOC101291267
- LOC101310744
- LOC101305214 (60S ribosomal protein L37a)
- LOC101296215 (outer envelope pore protein 16-3, chloroplastic/mitochondrial)
- LOC101297042
- LOC101311428
- LOC101312908
- LOC101298647
- LOC101298603
- LOC101305018
- LOC101298668 (vesicle-associated membrane protein 722)
- LOC101315381
- LOC101310152
- LOC101306170 (ATP synthase subunit d, mitochondrial)
- LOC101314638
- LOC101309885
- LOC101292144 (succinate dehydrogenase [ubiquinone] iron-sulfur subunit 2, mitochondrial-like)
- LOC101296073
- LOC101303907
- LOC101312847
- LOC101293038
- LOC101294459
- LOC101294584
- LOC101312091
- LOC101309784
- LOC101313037
- LOC101307792 (ras-related protein RABA2a)
- LOC101311902
- LOC101294913 (probable fructokinase-5)
- LOC101311027
- LOC101292692
- LOC101302732
- LOC101298837
- LOC101300783
- LOC101302952
- LOC101302414
- LOC101302424 (enhancer of rudimentary homolog)
- LOC101301533
- LOC101313450
- LOC101305032 (NADH dehydrogenase [ubiquinone] iron-sulfur protein 7, mitochondrial)
- LOC101304469
- LOC101304019
- LOC101311455
- LOC101314830
- LOC101315450
- LOC101308208 (60S ribosomal protein L28-1)
- LOC101300930
- LOC101306580
- LOC101293970
- LOC101312126
- LOC101310582
- LOC101296937
- LOC101313180
- LOC101293255
- LOC101296646
- LOC101307658
- LOC101297104
- LOC101312443
- LOC101304959
- LOC101300634
- LOC101302335
- LOC101294713
- LOC101314333
- LOC101309314 (succinate dehydrogenase subunit 5, mitochondrial)
- LOC101309930
- LOC101296841
- LOC101312653
- LOC101308001
- LOC101296844
- LOC101295196
- LOC101302694
- LOC101302664
- LOC101312203
- LOC101291717
- LOC101303309
- LOC101292485
- LOC101295950
- LOC101294187
- LOC101295834
- LOC101292981 (protein DEHYDRATION-INDUCED 19 homolog 4)
- LOC101314814
- LOC101306373
- LOC101292789
- LOC101308059
- LOC101302032
- LOC101300147 (probable phenylalanine--tRNA ligase beta subunit)
- LOC101313597
- LOC101291090
- LOC101306848
- LOC101297275
- LOC101306239
- LOC101293775
- LOC101311700
- LOC101295708 (delta(24)-sterol reductase)
- LOC105349268
- LOC101298763
- LOC101298245
- LOC101308515
- LOC101294213
- LOC101308100
- LOC101307955
- LOC101292078
- LOC101305318
- LOC101306635
- LOC105353140
- LOC101313926
- LOC101306266
- LOC101295595
- LOC101300504 (uncharacterized protein At1g01500)
- LOC101294198
- LOC101313594
- LOC101296740
- LOC101307695
- LOC101310704
- LOC101299737
- LOC101304156
- LOC101307328 (cold shock domain-containing protein 3-like)
- LOC101297430
- LOC101302498
- LOC101312447
- LOC101310202
- LOC101292825
- LOC101309952
- LOC101296466
- LOC101292008
- LOC101315072 (probable 26S proteasome complex subunit sem1-2)
- LOC101313214
- LOC101313567
- LOC101309605
- LOC101293901
- LOC101292614
- LOC101291371
- LOC101310349
- LOC101298195 (chorismate mutase 2)
- LOC101296212
- LOC101312282 (60S ribosomal protein L6-like)
- LOC101293906
- LOC101311609
- LOC101293518
- LOC101308004
- LOC101303920
- LOC101300262
- LOC101303414
- LOC101293905
- LOC101301682
- LOC101297727
- LOC101295808
- LOC101309555
- LOC101304402
- LOC101311577 (26S proteasome non-ATPase regulatory subunit 12 homolog A-like)
- LOC105353322
- LOC101314634 (40S ribosomal protein S14)
- LOC101298382 (60S ribosomal protein L13-2-like)
- LOC101307919
- LOC101312909
- LOC101302555
- LOC101302766
- LOC101308538
- LOC101310818
- LOC101312792
- LOC101310586
- LOC101302303
- LOC101309132
- LOC101305563
- LOC101297811
- LOC101292101
- LOC101294689
- LOC101300649
- LOC101312097
- LOC101301315
- LOC101312349
- LOC101300094
- LOC101308709
- LOC101307745
- LOC101307006
- LOC101292389
- LOC101293403 (uncharacterized LOC101293403)
- LOC101298237
- LOC101295165
- LOC101314841
- LOC101292738
- LOC101301454
- LOC101295047
- LOC101295494
- LOC101295993
- LOC101296880
- LOC101307046
- LOC101308075
- LOC101294438
- LOC101305491
- LOC101295244
- LOC101296665
- LOC101307412
- LOC101302279
- LOC101295292
- LOC101302102
- LOC101306541
- LOC101312573
- LOC101302044
- LOC101296609
- LOC101300946
- LOC101303613
- LOC101304064
- LOC101292717
- LOC101294440
- LOC101306227
- LOC101312376
- LOC101307608
- LOC101306768
- LOC101301045 (high mobility group B protein 1)
- LOC101294030
- LOC101298202
- LOC101311612
- LOC101294884
- LOC101297082
- LOC101308211
- LOC101314192
- LOC101314651 (ubiquitin carboxyl-terminal hydrolase isozyme L5)
- LOC101292100
- LOC101301327
- LOC101291444 (BAHD acyltransferase DCR)
- LOC101314756
- LOC105351049
- LOC101294204
- LOC101294398 (uncharacterized LOC101294398)
- LOC101298116
- LOC101307231
- LOC101306299 (60S ribosomal protein L17-2)
- LOC101299172 (serine/threonine-protein phosphatase PP1 isozyme 3-like)
- LOC101314844
- LOC101300519
- LOC101306778 (serine/arginine-rich-splicing factor SR34-like)
- LOC101294892
- LOC101311879
- LOC101297464
- LOC101299728
- LOC101293003
- LOC101306963
- LOC101306250 (S-formylglutathione hydrolase)
- LOC101313165
- LOC101295371
- LOC101306313
- LOC101313897
- LOC101295945
- LOC101308765
- LOC101296235
- LOC101293058
- LOC101303478
- LOC101297244
- LOC101292723
- LOC101293407 (small nuclear ribonucleoprotein E-like)
- LOC101303747
- LOC101305285
- LOC101309945
- LOC101302357
- LOC101306049
- LOC101310402
- LOC101312875
- LOC101305005
- LOC101304889 (ubiquitin-conjugating enzyme E2 36-like)
- LOC101301142
- LOC101295208
- LOC101297863
- LOC101308218
- LOC101307248
- LOC101304608
- LOC101312532
- LOC101307391
- LOC101303669
- LOC101308002
- LOC101291894
- LOC101291487
- LOC101304857
- LOC105349267
- LOC101314870
- LOC101290735
- LOC101314787
- LOC101302593
- LOC101311393
- LOC101293279 (uncharacterized LOC101293279)
- LOC101292464
- LOC101305091
- LOC101303278 (trafficking protein particle complex subunit 1)
- LOC101298798
- LOC101290807
- LOC101295759
- LOC101290887
- LOC101301187
- LOC101293847
- LOC101303139
- LOC101300834
- LOC101296022
- LOC101292665
- LOC101307601 (calcium-dependent protein kinase 13)
- LOC101301472
- LOC101300911
- LOC101292616
- LOC101302350 (60S ribosomal protein L28-1-like)
- LOC101296695
- LOC101307979
- LOC101296214
- LOC101310721
- LOC101303397
- LOC101306540
- LOC101294236
- LOC101311488
- LOC101302004
- LOC101294429
- LOC101310517
- LOC101305960
- LOC101296754 (syntaxin-52-like)
- LOC101297107
- LOC101307377
- LOC101298529
- LOC101311257
- LOC101314245
- LOC101303743
- LOC101313154
- LOC101291067
- LOC101304654
- LOC105349362
- LOC101295536
- LOC101307687
- LOC101309450
- LOC101295590
- LOC101291381
- LOC101295346
- LOC101305944
- LOC101298124
- LOC101296367
- LOC101298419
- LOC101300073
- LOC101298441
- LOC101304139
- LOC101305831
- LOC101314953
- LOC101310053
- LOC101309068
- LOC101304537
- LOC101312650
- LOC101296851
- LOC101311376
- LOC101290788
- LOC101292578
- LOC101292837
- LOC101304523
- LOC101291431
- LOC101302205
- LOC101306721
- LOC101299876
- LOC101301274
- LOC101297982
- LOC101290742
- LOC101312508
- LOC101292566 (uncharacterized LOC101292566)
- LOC101305159
- LOC101315180
- LOC101301625
- LOC101291160 (ubiquitin receptor RAD23d-like)
- LOC101307696
- LOC101315105
- LOC101309699
- LOC101299152
- LOC101315398
- LOC101314183
- LOC101303474
- LOC101313197
- LOC101293446
- LOC101301576
- LOC101309697
- LOC101312518 (mitochondrial import receptor subunit TOM9-2)
- LOC101296586
- LOC101301440 (probable phenylalanine--tRNA ligase alpha subunit)
- LOC101304512
- LOC101303112
- LOC101307705
- LOC101314729
- LOC101307246
- LOC101313767
- LOC101309090
- LOC101301405
- LOC101296568
- LOC101309388 (ras-related protein RABH1b)
- LOC101298766
- LOC101294849
- LOC101314388
- LOC101299500
- LOC101290722
- LOC101297069 (probable mitochondrial-processing peptidase subunit beta)
- LOC101311878
- LOC101298506
- LOC101299492 (probable receptor-like protein kinase At5g15080)
- LOC101314394 (B2 protein)
- LOC101313954
- LOC101308889
- LOC101312726
- LOC101305666 (elongation factor 1-gamma-like)
- LOC101314123
- LOC101294760
- LOC101306006
- LOC101294164
- LOC101306431
- LOC101304149
- LOC101299493
- LOC101291142
- LOC101297508
- LOC101312235
- LOC101297732
- LOC101302655
- LOC101310775
- LOC101309537
- LOC101294628
- LOC101295789
- LOC101293740
- LOC101314392
- LOC101300644 (myosin-binding protein 7-like)
- LOC101296276
- LOC101300770
- LOC101292481
- LOC101314336
- LOC101292428 (PHD finger protein ALFIN-LIKE 1-like)
- LOC101295352 (60S ribosomal protein L7-2)
- LOC101308168
- LOC101306351
- LOC101312462
- LOC101306223
- LOC101293419
- LOC101314921
- LOC101295604
- LOC101291858
- LOC101303771
- LOC101310187
- LOC101296762 (1,2-dihydroxy-3-keto-5-methylthiopentene dioxygenase 2)
- LOC101291776
- LOC101305981
- LOC101313806
- LOC101295824
- LOC101292225
- LOC101315218
- LOC101296170
- LOC101291395 (mitochondrial Rho GTPase 2)
- LOC101295174
- LOC101309581
- LOC101312962
- LOC101307921
- LOC101312426
- LOC101296117
- LOC101298764
- LOC101298824
- LOC101292973
- LOC101303468
- LOC101298909
- LOC101303142 (6-phosphogluconate dehydrogenase, decarboxylating 3)
- LOC101296278
- LOC101311296
- LOC101311979
- LOC101307730 (60S acidic ribosomal protein P0)
- LOC101311179 (rRNA methyltransferase 1, mitochondrial)
- LOC101308099
- LOC101312150
- LOC101315332 (uncharacterized LOC101315332)
- LOC101312044
- LOC101295668
- LOC101311060
- LOC101291500
- LOC101312929
- LOC101302554
- LOC101293607
- LOC101295270
- LOC101291503
- LOC101303269
- LOC105351171
- LOC101312543
- LOC101308829
- LOC101297578
- LOC101297953
- LOC101303230
- LOC101308939
- LOC101311998
- LOC101299299
- LOC101312245
- LOC101311983
- LOC101293697
- LOC101301656
- LOC101313066
- LOC101300322
- LOC101298150
- LOC101301009
- LOC101313835
- LOC101296625
- LOC101313566
- LOC101300053
- LOC101311378
- LOC101303528
- LOC101311414
- LOC101310998
- LOC101312730
- LOC105349793
- LOC101308458
- LOC101295230
- LOC101300586 (polyadenylate-binding protein-interacting protein 11-like)
- LOC101305152
- LOC101305087
- LOC101303774
- LOC101306629 (alpha-1,4-glucan-protein synthase [UDP-forming])
- LOC101299720
- LOC101308579
- LOC101308049
- LOC101309731
- LOC101304403
- LOC101299559
- LOC101293975
- LOC101296254
- LOC101297538
- LOC101310622
- LOC101304342
- LOC101310690
- LOC101300570
- LOC101299909 (glycine-rich RNA-binding, abscisic acid-inducible protein-like)
- LOC101309947
- LOC101314766
- LOC101294341
- LOC101299828
- LOC101308382 (60S ribosomal protein L30)
- LOC101293385
- LOC101292574
- LOC101292916
- LOC101304568
- LOC101308522
- LOC101298194
- LOC101298797
- LOC101311288
- LOC101298147
- LOC101301458 (COP9 signalosome complex subunit 5a-like)
- LOC101294593
- LOC101291305
- LOC101293238
- LOC101309129
- LOC101298743
- LOC101312272
- LOC101301118 (protein BUD31 homolog 1)
- LOC105352425
- LOC101300742
- LOC101309257
- LOC101290789
- LOC101294676
- LOC101309045
- LOC101297349
- LOC101308045
- LOC101291901
- LOC101292966
- LOC101314886
- LOC101296960
- LOC101307242
- LOC101311253
- LOC101292300
- LOC101294035
- LOC101299254
- LOC101294736
- LOC101299866
- LOC101313713 (putative 4-hydroxy-4-methyl-2-oxoglutarate aldolase 2)
- LOC101296328
- LOC101300254
- LOC101300814
- LOC101302049
- LOC101303003
- LOC101295059
- LOC101310949
- LOC101313350
- LOC101300627
- LOC101312665 (serine-threonine kinase receptor-associated protein)
- LOC101311748
- LOC101305778 (oligouridylate-binding protein 1C)
- LOC101297744
- LOC101291105
- LOC101308429
- LOC101299698
- LOC101291978
- LOC101297413
- LOC101299722
- LOC101299413
- LOC101312624
- LOC101293589
- LOC101290808
- LOC101300371
- LOC101294867
- LOC101313589
- LOC101296867
- LOC101307717
- LOC101291579
- LOC101305386
- LOC101314417
- LOC101297149
- LOC101305416
- LOC101291912 (uncharacterized LOC101291912)
- LOC101301262
- LOC101306796
- LOC101310316
- LOC101298235
- LOC101295136 (60S ribosomal protein L18a-like protein)
- LOC101294876 (probable protein phosphatase 2C 6)
- LOC101302418
- LOC101303201
- LOC101293855
- LOC101298533
- LOC101299713
- LOC101310107
- LOC101294405
- LOC101305628
- LOC101302202
- LOC101300938 (vacuolar protein-sorting-associated protein 37 homolog 1)
- LOC101298186
- LOC101304880
- LOC101314211
- LOC101304159
- LOC101296549
- LOC101314799
- LOC101303708 (uncharacterized LOC101303708)
- LOC101306355 (DCN1-like protein 4)
- LOC101301426
- LOC101310499
- LOC101307436
- LOC101305920
- LOC101315252
- LOC101306392
- LOC101296378
- LOC101303807
- LOC101301716
- LOC101298019
- LOC101294027
- LOC101307017
- LOC101307030
- LOC101301427
- LOC101304257
- LOC101292703
- LOC101310952
- LOC101293300
- LOC101294315
- LOC101306562
- LOC101309369
- LOC101295912
- LOC101292759
- LOC101299699
- LOC101298728 (protein translation factor SUI1 homolog)
- LOC101298327
- LOC101311465 (chitinase-like protein 1)
- LOC101307498
- LOC101312351
- LOC101291239
- LOC101304965
- LOC101300892
- LOC101309292
- LOC101308549
- LOC101296319
- LOC101305387
- LOC101314636
- LOC101307508
- LOC101306066
- LOC101314310
- LOC101307205
- LOC101294077
- LOC101301349
- LOC101307408
- LOC101296382
- LOC101305454 (eukaryotic translation initiation factor 3 subunit H)
- LOC101307928
- LOC101313598
- LOC101313513
- LOC101298514
- LOC101301411
- LOC101300925
- LOC101303770 (E3 ubiquitin-protein ligase CIP8)
- LOC101305739
- LOC101310127
- LOC101307244
- LOC101301719
- LOC101295838
- LOC101295919 (programmed cell death protein 4)
- LOC101305700
- LOC101300816
- LOC101295133
- LOC101313269
- LOC101305035
- LOC101314529
- LOC101301964
- LOC101293021
- LOC101295097
- LOC101307117
- LOC101313161
- LOC101300901
- LOC101309480
- LOC101293313
- LOC101308924
- LOC101314797 (polyadenylate-binding protein 1)
- LOC101291182
- LOC101307410
- LOC101304960
- LOC101301409
- LOC101291419
- LOC101297956
- LOC101315047 (uncharacterized LOC101315047)
- LOC101295332
- LOC101308631
- LOC101293528
- LOC101302375 (uncharacterized LOC101302375)
- LOC101293581
- LOC101305627
- LOC101302996
- LOC101292143
- LOC101304789
- LOC101302165
- LOC101312884
- LOC101304849
- LOC101311617
- LOC101298882
- LOC101295809
- LOC101303741 (inositol-3-phosphate synthase)
- LOC101294105
- LOC101305110
- LOC101314566
- LOC101310800 (NADH-ubiquinone oxidoreductase subunit 8-like)
- LOC101310798
- LOC101311071
- LOC101312716
- LOC101291514
- LOC101299918
- LOC101313272 (U5 small nuclear ribonucleoprotein 40 kDa protein)
- LOC101305777 (syntaxin-121)
- LOC101305457
- LOC101309558
- LOC101291218
- LOC101293315
- LOC101297826
- LOC101313931
- LOC101310868
- LOC101308778
- LOC101309066
- LOC101310872
- LOC101307647 (zinc finger protein GIS2-like)
- LOC101298188
- LOC101310702
- LOC101306703
- LOC101300442
- LOC101293654
- LOC101315158
- LOC101312476
- LOC101301408
- LOC101299194
- LOC101295615
- LOC101314649
- LOC101310100
- LOC101302862
- LOC101299952
- LOC101305489
- LOC101313777
- LOC101306889 (nitric oxide synthase-interacting protein)
- LOC101290865
- LOC101298564
- LOC101294868
- LOC101296959
- LOC101310004
- LOC101315273
- LOC101299582
- LOC101295366
- LOC101293429
- LOC101312269
- LOC101308182
- LOC101299868 (uncharacterized LOC101299868)
- LOC101301242
- LOC101301470
- LOC101301295
- LOC101298334
- LOC101303717
- LOC101291133 (protein YIPF6 homolog)
- LOC101300367
- LOC101297161
- LOC101308294
- LOC101302203
- LOC101295574
- LOC101314757 (26S proteasome non-ATPase regulatory subunit 13 homolog B)
- LOC101298712
- LOC101296939
- LOC101304132 (clathrin heavy chain 1)
- LOC101313328
- LOC101310301
- LOC101300811
- LOC101300291
- LOC101302807
- LOC101301622
- LOC101308267
- LOC101294139
- LOC101296843
- LOC101297634
- LOC101304055
- LOC101315447
- LOC101293814
- LOC101297795 (BTB/POZ and MATH domain-containing protein 2-like)
- LOC101290803
- LOC101312841
- LOC101298275
- LOC101296264 (uncharacterized LOC101296264)
- LOC101297546
- LOC101304035
- LOC101292674
- LOC101307486
- LOC101302492
- LOC101299801
- LOC101296750
- LOC101297184
- LOC101305731
- LOC105350243
- LOC101305799 (eukaryotic initiation factor 4A-9)
- LOC101306829
- LOC101299661
- LOC101305936
- LOC101297186
- LOC105352858 (uncharacterized LOC105352858)
- LOC101306311
- LOC101292230 (mannosyl-oligosaccharide 1,2-alpha-mannosidase MNS1)
- LOC101297787
- LOC101301563
- LOC101301081
- LOC101313727
- LOC101309707
- LOC101315240
- LOC101297832
- LOC101294037
- LOC105352952
- LOC101302294 (rRNA-processing protein FCF1 homolog)
- LOC101309751
- LOC101313719
- LOC101297619
- LOC101301352
- LOC101306356
- LOC101302951
- LOC101311226
- LOC101305935
- LOC101310621
- LOC101293343
- LOC101311605
- LOC101309262
- LOC101300150
- LOC101296856
- LOC101297350 (haloacid dehalogenase-like hydrolase domain-containing protein Sgpp)
- LOC101290714
- LOC101298939
- LOC101314557
- LOC101293861
- LOC101310273
- LOC101306219
- LOC101305471
- LOC101295986
- LOC101311858
- LOC101307399
- LOC101315436
- LOC101301777
- LOC101295942 (uncharacterized LOC101295942)
- LOC101313025
- LOC101297777
- LOC101294465
- LOC101292627
- LOC101291329
- LOC101291493
- LOC101312019
- LOC101305641
- LOC101309929
- LOC101297941
- LOC101292397
- LOC101293380
- LOC101313349 (probable methyltransferase PMT26)
- LOC101297152
- LOC101299481
- LOC101297686
- LOC101307706 (prohibitin-1, mitochondrial)
- LOC101293128
- LOC101314570
- LOC101311133
- LOC101314585
- LOC101312634
- LOC101303738
- LOC101310052
- LOC101302348
- LOC101314462
- LOC101314227 (cysteine and histidine-rich domain-containing protein RAR1)
- LOC101308846
- LOC101291620
- LOC101293882
- LOC101304732
- LOC101301188
- LOC101298848
- LOC101297555
- LOC101293190
- LOC101306736
- LOC101306289
- LOC101301271
- LOC101297624
- LOC101296213
- LOC101298768
- LOC101310115 (adenylate kinase 4)
- LOC101297541 (protein EXORDIUM-like)
- LOC101295829
- LOC101299802
- LOC101294741
- LOC101290989
- LOC101302546
- LOC101298835
- LOC101303426 (RNA polymerase II subunit 5-mediating protein homolog)
- LOC101291071 (eukaryotic translation initiation factor 3 subunit M)
- LOC101314564
- LOC101308126
- LOC101311935
- LOC101306444
- LOC101307707
- LOC101293802
- LOC101309582
- LOC101306206
- LOC101312117
- LOC101308953
- LOC101312032
- LOC101293850
- LOC101300491 (far upstream element-binding protein 2-like)
- LOC101292590
- LOC101306565
- LOC101300589
- LOC101295776
- LOC101309870
- LOC105352545 (diphthamide biosynthesis protein 3-like)
- LOC101301235
- LOC101314316
- LOC101297327
- LOC101295400
- LOC101312322 (probable ADP-ribosylation factor GTPase-activating protein AGD5)
- LOC101306985
- LOC101291682
- LOC101301636
- LOC101306917
- LOC101300184
- LOC101308806
- LOC101306475
- LOC101296507 (60S ribosomal protein L5)
- LOC101313040 (CASP-like protein 5A1)
- LOC101306993
- LOC101309019
- LOC101292814 (60S ribosomal protein L7-2)
- LOC101301780
- LOC101298369
- LOC101310197
- LOC101291423
- LOC101294011
- LOC101313531 (probable E3 ubiquitin-protein ligase XERICO)
- LOC101312195
- LOC101292642
- LOC101302036
- LOC101301477
- LOC101313099
- LOC101302385
- LOC101292154
- LOC101312918
- LOC101302238
- LOC101295176
- LOC101310523
- LOC101293345
- LOC101309518 (uncharacterized LOC101309518)
- LOC101307900
